Candidate Homo sapiens genes, from OCR of the figure and alias matching: AKT3, VEGFB, PRKCQ, PRKCZ, PRKCD, PRKD3, PRKCH, PRKCI, VEGFA, PRKCE, PRKCG, OLR1, PRKAA2, PRKAG3, PRKAG2, PGF, MAPK1, MAPK3, PRKCA, PRKAA1, AKT1, AKT2, PRKAG1, PRKCB, VEGFC, PRKAB2, VEGFD, NOS3, PRKAB1, SIRT3

Caption: Schematic diagram of AMPK pathway. The → indicates activation or induction, and the ⊢ represents inhibition. Sirt1 has been reported to contribute to AMPK activation. Sirt1 and AMPK act upstream of the autophagy regulation pathway. PPARc activates and moderates the activation of AMPK, causing a decrease in the expression of LOX-1. It is noteworthy that LOX-1 is essential for ox-LDL-mediated inhibition of AKT and eNOS activity and downstream NO synthesis. The AKT phosphorylation increased by AMPK activation mediates the VEGF-dependent angiogenesis and decreases apoptosis and aging. Moreover, AMPK signaling pathway participates in the oxidative stress via the combined effect of ERK and p38MAPK on the regulation of ROS production.
Paper: Research Progress on Signaling Pathway-Associated Oxidative Stress in Endothelial Cells. Ying Liang, et al. Oxid Med Cell Longev. 2017;2017:7156941. PMC5414589, Figure 4
Pathway figure: AMPK pathway
